Automatic matches of the figure's words to Homo sapiens gene names (unchecked): MYD88, BCR, SYK, LYN, FOS, BTK, MALT1, IK, CD79B

Caption: Therapeutic targets in B cell lymphoma of NF-κB activation. The pathogenesis of B cell lymphoma activation involves constitutive activation of BCR, MyD88, and NF-κB pathway promoting cell survival through NF-κB signaling pathways. Small molecule inhibitor is designed to target specific signals in these complex networks to inhibit NF-κB in B cell lymphomas, including: (1), SYK (Fostamatinib/R406). (2), BTK (Ibrutinib; Acalabrutinib). (3), PKCb (Enzastaurin). (4), IKK (MLN120B). (5), HSP90 (KW-2478; SNX-7081). (6), proteasome (Bortezomib). (7), NEDD8-activating enzyme (MLN4924). (8), IRAK4 (RNAi). (9), Src-family kinase (Dasatinib).
Paper: NF-κB Signaling Pathway and its Potential as a Target for Therapy in Lymphoid Neoplasms. Li Yu, et al. Blood Rev. ;31(2):77-92. PMC5382109, F6
Pathway figure: Therapeutic targets in B cell lymphoma of NFKB activation
